Reaction class: C1b-C1x:O1a+*-*+N1y:C1b-C1x; C1x-C4a:N1y+*-*+O4a:C1x-C1b; N1y-N1y:C1x+*-*+C1x:C1x+C1y-C1x+C1y; O1a-O4a:C1b+*-*+C4a:*-*
KEGG reaction class RC02292 (atom-type changes at the reaction centre, the different atoms and the matched atoms)

Substrate-product pairs:
  Cinchonamine / Corynantheal

Reactions:
  Corynantheal <=> Cinchonamine (R08498)
